Organism: Rhinella marina
Source: iPTMnet
Note: the organism is that of the substrates

Substrates (phosphorylation sites) (1):
- ATP1A1: S943 (UniProt); PMID 7929106

Enzyme: PKA
